JWS Online model tang1


The SBML for this model was obtained from the BioModels database (BioModels ID: BIOMD0000000285) Biomodels notes: The model reproduces figure S2 of the Supplementary material of the reference publication. In the paper, figure S2 is generated by picking 3 stochastic simulation runs and plotted the monomer, oligomers and inclusion bodies. There is slight inconsistency between the plots obtained here (curation figure) and that of the paper (figure S2). The curation figure is obtained using deterministic simulation run, whereas in the paper figure S2 is obtained using stochastic simulation run. The inconsistency is due to the difference in the stochastic and deterministic simulation runs. This has been checked with the author. The model was integrated and simulated using Copasi v4.6 (Build 32). JWS Online curation: This model was curated by reproducing the figures as described in the BioModels Notes. No additional changes were made.

Experimental and computational analysis of polyglutamine-mediated cytotoxicity.

  • Matthew Y Tang
  • Carole J Proctor
  • John Woulfe
  • Douglas A Gray
PLoS Comput. Biol. 2010; 6 (9):
Abstract
Expanded polyglutamine (polyQ) proteins are known to be the causative agents of a number of human neurodegenerative diseases but the molecular basis of their cytoxicity is still poorly understood. PolyQ tracts may impede the activity of the proteasome, and evidence from single cell imaging suggests that the sequestration of polyQ into inclusion bodies can reduce the proteasomal burden and promote cell survival, at least in the short term. The presence of misfolded protein also leads to activation of stress kinases such as p38MAPK, which can be cytotoxic. The relationships of these systems are not well understood. We have used fluorescent reporter systems imaged in living cells, and stochastic computer modeling to explore the relationships of polyQ, p38MAPK activation, generation of reactive oxygen species (ROS), proteasome inhibition, and inclusion body formation. In cells expressing a polyQ protein inclusion, body formation was preceded by proteasome inhibition but cytotoxicity was greatly reduced by administration of a p38MAPK inhibitor. Computer simulations suggested that without the generation of ROS, the proteasome inhibition and activation of p38MAPK would have significantly reduced toxicity. Our data suggest a vicious cycle of stress kinase activation and proteasome inhibition that is ultimately lethal to cells. There was close agreement between experimental data and the predictions of a stochastic computer model, supporting a central role for proteasome inhibition and p38MAPK activation in inclusion body formation and ROS-mediated cell death.

1.0 item
Compartments (id, dimensions, size)
cytosol 3.0 1.0
Species (id, initial quantity, compartment)
AggP1 0.0 cytosol
AggP2 0.0 cytosol
AggP3 0.0 cytosol
AggP4 0.0 cytosol
AggP5 0.0 cytosol
AggP_Proteasome 0.0 cytosol
AggPolyQ1 0.0 cytosol
AggPolyQ2 0.0 cytosol
AggPolyQ3 0.0 cytosol
AggPolyQ4 0.0 cytosol
AggPolyQ5 0.0 cytosol
MisP 0.0 cytosol
MisP_Proteasome 0.0 cytosol
NatP 19500.0 cytosol
PIdeath 0.0 cytosol
PolyQ 1000.0 cytosol
PolyQ_Proteasome 0.0 cytosol
Proteasome 1000.0 cytosol
ROS 10.0 cytosol
SeqAggP 0.0 cytosol
Sink 1.0 cytosol
Source 1.0 cytosol
mRFPu 300.0 cytosol
mRFPu_Proteasome 0.0 cytosol
p38 100.0 cytosol
p38_P 0.0 cytosol
p38death 0.0 cytosol

Reactions (id, equation, then rate law)
AggP_ProteasomeSequestering AggP_Proteasome + SeqAggP > {2.0}SeqAggP

kseqAggPProt * AggP_Proteasome * SeqAggP * kalive
MisPInclusionGrowth MisP + SeqAggP > {2.0}SeqAggP

kseqMisP * MisP * SeqAggP * kalive
MisP_Aggregation1 {2.0}MisP > AggP1

kaggMisP * MisP * (MisP - 1) * 0.5 * kalive
MisP_Aggregation2 MisP + AggP1 > AggP2

kagg2MisP * MisP * AggP1 * kalive
MisP_Aggregation3 MisP + AggP2 > AggP3

kagg2MisP * MisP * AggP2 * kalive
MisP_Aggregation4 MisP + AggP3 > AggP4

kagg2MisP * MisP * AggP3 * kalive
MisP_Aggregation5 MisP + AggP4 > AggP5

kagg2MisP * MisP * AggP4 * kalive
MisP_Degradation MisP_Proteasome > Proteasome

kdegMisP * MisP_Proteasome * kalive * kproteff
MisP_Disaggregation1 AggP1 > {2.0}MisP

kdisaggMisP1 * AggP1 * kalive
MisP_Disaggregation2 AggP2 > MisP + AggP1

kdisaggMisP2 * AggP2 * kalive
MisP_Disaggregation3 AggP3 > MisP + AggP2

kdisaggMisP3 * AggP3 * kalive
MisP_Disaggregation4 AggP4 > MisP + AggP3

kdisaggMisP4 * AggP4 * kalive
MisP_Disaggregation5 AggP5 > MisP + AggP4

kdisaggMisP5 * AggP5 * kalive
MisP_InclusionFormation MisP + AggP5 > {7.0}SeqAggP

kagg2MisP * MisP * AggP5 * kalive
MisP_ProteasomeBinding MisP + Proteasome > MisP_Proteasome

kbinMisPProt * MisP * Proteasome * kalive
MisP_ProteasomeRelease MisP_Proteasome > MisP + Proteasome

krelMisPProt * MisP_Proteasome * kalive
MisP_ProteasomeSequestering MisP_Proteasome + SeqAggP > {2.0}SeqAggP

kseqMisPProt * MisP_Proteasome * SeqAggP * kalive
Misfolding NatP + ROS > MisP + ROS

kmisfold * NatP * ROS * kalive
P38DeathPathway p38_P > p38_P + p38death

kp38death * p38_P * kalive * kp38act
PIDeathPathway AggP_Proteasome > AggP_Proteasome + PIdeath

kPIdeath * AggP_Proteasome * kalive
PolyQAggregation1 {2.0}PolyQ + ROS > AggPolyQ1 + ROS

kaggPolyQ * PolyQ * (PolyQ - 1) * 0.5 * (pow(ROS, 2) / (pow(10, 2) + pow(ROS, 2))) * kalive
PolyQAggregation2 PolyQ + AggPolyQ1 + ROS > AggPolyQ2 + ROS

kaggPolyQ * PolyQ * AggPolyQ1 * (pow(ROS, 2) / (pow(10, 2) + pow(ROS, 2))) * kalive
PolyQAggregation3 PolyQ + AggPolyQ2 + ROS > AggPolyQ3 + ROS

kaggPolyQ * PolyQ * AggPolyQ2 * (pow(ROS, 2) / (pow(10, 2) + pow(ROS, 2))) * kalive
PolyQAggregation4 PolyQ + AggPolyQ3 + ROS > AggPolyQ4 + ROS

kaggPolyQ * PolyQ * AggPolyQ3 * (pow(ROS, 2) / (pow(10, 2) + pow(ROS, 2))) * kalive
PolyQAggregation5 PolyQ + AggPolyQ4 + ROS > AggPolyQ5 + ROS

kaggPolyQ * PolyQ * AggPolyQ4 * (pow(ROS, 2) / (pow(10, 2) + pow(ROS, 2))) * kalive
PolyQDegradation PolyQ_Proteasome > Proteasome

kdegPolyQ * PolyQ_Proteasome * kalive * kproteff
PolyQDisaggregation1 AggPolyQ1 > {2.0}PolyQ

kdisaggPolyQ1 * AggPolyQ1 * kalive
PolyQDisaggregation2 AggPolyQ2 > PolyQ + AggPolyQ1

kdisaggPolyQ2 * AggPolyQ2 * kalive
PolyQDisaggregation3 AggPolyQ3 > PolyQ + AggPolyQ2

kdisaggPolyQ3 * AggPolyQ3 * kalive
PolyQDisaggregation4 AggPolyQ4 > PolyQ + AggPolyQ3

kdisaggPolyQ4 * AggPolyQ4 * kalive
PolyQDisaggregation5 AggPolyQ5 > PolyQ + AggPolyQ4

kdisaggPolyQ5 * AggPolyQ5 * kalive
PolyQInclusionFormation PolyQ + AggPolyQ5 > {7.0}SeqAggP

kaggPolyQ * PolyQ * AggPolyQ5 * kalive
PolyQInclusionGrowth PolyQ + SeqAggP > {2.0}SeqAggP

kseqPolyQ * PolyQ * SeqAggP * kalive
PolyQ_ProteasomeSequestering PolyQ_Proteasome + SeqAggP > {2.0}SeqAggP

kseqPolyQProt * PolyQ_Proteasome * SeqAggP * kalive
ProteasomeInhibition1 AggPolyQ1 + Proteasome > AggP_Proteasome

kinhprot * AggPolyQ1 * Proteasome * kalive
ProteasomeInhibition2 AggPolyQ2 + Proteasome > AggP_Proteasome

kinhprot * AggPolyQ2 * Proteasome * kalive
ProteasomeInhibition3 AggPolyQ3 + Proteasome > AggP_Proteasome

kinhprot * AggPolyQ3 * Proteasome * kalive
ProteasomeInhibition4 AggPolyQ4 + Proteasome > AggP_Proteasome

kinhprot * AggPolyQ4 * Proteasome * kalive
ProteasomeInhibition5 AggPolyQ5 + Proteasome > AggP_Proteasome

kinhprot * AggPolyQ5 * Proteasome * kalive
ProteasomeInhibitionAggP1 AggP1 + Proteasome > AggP_Proteasome

kinhprot * AggP1 * Proteasome * kalive
ProteasomeInhibitionAggP2 AggP2 + Proteasome > AggP_Proteasome

kinhprot * AggP2 * Proteasome * kalive
ProteasomeInhibitionAggP3 AggP3 + Proteasome > AggP_Proteasome

kinhprot * AggP3 * Proteasome * kalive
ProteasomeInhibitionAggP4 AggP4 + Proteasome > AggP_Proteasome

kinhprot * AggP4 * Proteasome * kalive
ProteasomeInhibitionAggP5 AggP5 + Proteasome > AggP_Proteasome

kinhprot * AggP5 * Proteasome * kalive
ProteinSynthesis Source > NatP

ksynNatP * Source * kalive
ROSgenerationAggPProteasome AggP_Proteasome > AggP_Proteasome + ROS

kgenROSAggP * AggP_Proteasome * kalive
ROSgenerationBasal Source > ROS

kgenROS * Source * kalive
ROSgenerationSeqAggP SeqAggP > SeqAggP + ROS

kgenROSSeqAggP * SeqAggP * kalive
ROSgenerationSmallAggP1 AggP1 > AggP1 + ROS

kgenROSAggP * AggP1 * kalive
ROSgenerationSmallAggP2 AggP2 > AggP2 + ROS

kgenROSAggP * AggP2 * kalive
ROSgenerationSmallAggP3 AggP3 > AggP3 + ROS

kgenROSAggP * AggP3 * kalive
ROSgenerationSmallAggP4 AggP4 > AggP4 + ROS

kgenROSAggP * AggP4 * kalive
ROSgenerationSmallAggP5 AggP5 > AggP5 + ROS

kgenROSAggP * AggP5 * kalive
ROSgenerationSmallAggPolyQ1 AggPolyQ1 > AggPolyQ1 + ROS

kgenROSAggP * AggPolyQ1 * kalive
ROSgenerationSmallAggPolyQ2 AggPolyQ2 > AggPolyQ2 + ROS

kgenROSAggP * AggPolyQ2 * kalive
ROSgenerationSmallAggPolyQ3 AggPolyQ3 > AggPolyQ3 + ROS

kgenROSAggP * AggPolyQ3 * kalive
ROSgenerationSmallAggPolyQ4 AggPolyQ4 > AggPolyQ4 + ROS

kgenROSAggP * AggPolyQ4 * kalive
ROSgenerationSmallAggPolyQ5 AggPolyQ5 > AggPolyQ5 + ROS

kgenROSAggP * AggPolyQ5 * kalive
ROSremoval ROS > Sink

kremROS * ROS * kalive
Refolding MisP > NatP

krefold * MisP * kalive
mRFPuDegradation mRFPu_Proteasome > Proteasome

kdegmRFPu * mRFPu_Proteasome * kalive * kproteff
mRFPuProteasomeBinding mRFPu + Proteasome > mRFPu_Proteasome

kbinmRFPu * mRFPu * Proteasome * kalive
mRFPuProteasomeRelease mRFPu_Proteasome > mRFPu + Proteasome

krelmRFPu * mRFPu_Proteasome * kalive
mRFPuProteasomeSequestering mRFPu_Proteasome + SeqAggP > {2.0}SeqAggP

kseqmRFPuProt * mRFPu_Proteasome * SeqAggP * kalive
mRFPuSequestering mRFPu + SeqAggP > {2.0}SeqAggP

kseqmRFPu * mRFPu * SeqAggP * kalive
mRFPuSynthesis Source > mRFPu

ksynmRFPu * Source * kalive
p38_P_ROS_Generation p38_P > p38_P + ROS

kgenROSp38 * p38_P * kp38act * kalive
p38activation ROS + p38 > ROS + p38_P

kactp38 * ROS * p38 * kalive
p38inactivation p38_P > p38

kinactp38 * p38_P * kalive
polyQSynthesis Source > PolyQ

ksynPolyQ * Source * kalive
polyqProteasomeBinding PolyQ + Proteasome > PolyQ_Proteasome

kbinPolyQ * PolyQ * Proteasome * kalive
polyqProteasomeRelease PolyQ_Proteasome > PolyQ + Proteasome

krelPolyQ * PolyQ_Proteasome * kalive

Global parameters

Id Value
kPIdeath 0.000000025
kactp38 0.000005
kagg2MisP 0.0000000001
kaggMisP 0.00000000001
kaggPolyQ 0.00000005
kalive 1.0
kbinMisPProt 0.00000005
kbinPolyQ 0.00000005
kbinmRFPu 0.0000005
kdegMisP 0.01
kdegPolyQ 0.0025
kdegmRFPu 0.005
kdisaggMisP1 0.0000005
kdisaggMisP2 0.0000004
kdisaggMisP3 0.0000003
kdisaggMisP4 0.0000002
kdisaggMisP5 0.0000001
kdisaggPolyQ1 0.0000005
kdisaggPolyQ2 0.0000004
kdisaggPolyQ3 0.0000003
kdisaggPolyQ4 0.0000002
kdisaggPolyQ5 0.0000001
kgenROS 0.0017
kgenROSAggP 0.000005
kgenROSSeqAggP 0.0000001
kgenROSp38 0.0007
kinactp38 0.002
kinhprot 0.000000005
kmisfold 0.000002
kp38act 1.0
kp38death 0.00000009
kproteff 1.0
krefold 0.00008
krelMisPProt 0.00000001
krelPolyQ 0.000000001
krelmRFPu 0.00000001
kremROS 0.0002
kseqAggPProt 0.0000005
kseqMisP 0.000000001
kseqMisPProt 0.0000005
kseqPolyQ 0.0000008
kseqPolyQProt 0.0000005
kseqmRFPu 0.0000000001
kseqmRFPuProt 0.0000005
ksynNatP 2.4
ksynPolyQ 0.007
ksynmRFPu 0.138
oligomers 0.0

Local parameters

Id Value Reaction

Assignment rules

oligomers = AggPolyQ1 + AggPolyQ2 + AggPolyQ3 + AggPolyQ4 + AggPolyQ5

Rate rules

Algebraic rules

Trigger Assignments
gt(PIdeath, 0) kalive = 0
gt(p38death, 0) kalive = 0